GlycoPEG-GCSF Drug Metabolism (SMP0127996)

Organism: Homo sapiens
Category: Metabolite Pathway / Metabolic

Compounds and other labels in the diagram:
Amino acids; Protein